Drug: Trifluoperazine (INN)
KEGG drug D08636
Also called: Apo-trifluoperazine (TN)

Properties:
Formula: C21H24F3N3S
Exact mass: 407.1643
Mol weight: 407.4956

Efficacy:
Antipsychotic, Neuroleptic, Dopamine D2 receptor antagonist

Targets:
DRD2

Pathways of the targets:
Neuroactive ligand-receptor interaction (hsa04080)
Dopaminergic synapse (hsa04728)

Interactions:
Drug interaction

Class:
Neuropsychiatric agent
DG01478  Dopamine antagonist
DG01474  Dopamine D2-receptor antagonist
DG03200  Antipsychotic agent
DG01905  Phenothiazine antipsychotics

Classification:
Anatomical Therapeutic Chemical (ATC) classification > N NERVOUS SYSTEM > N05 PSYCHOLEPTICS > N05A ANTIPSYCHOTICS > N05AB Phenothiazines with piperazine structure > N05AB06 Trifluoperazine
Drug groups > Neuropsychiatric agent > DG01478  Dopamine antagonist > DG01474  Dopamine D2-receptor antagonist > DG00877  Trifluoperazine
Drug groups > Neuropsychiatric agent > DG03200  Antipsychotic agent > DG01905  Phenothiazine antipsychotics > DG00877  Trifluoperazine
Target-based classification of drugs > G Protein-coupled receptors > Rhodopsin family > Dopamine > DRD2

Comment:
Phenothiazine derivative
Same as: C07168
ATC code: N05AB06
Chemical structure group: DG00877
Product (DG00877): D00799<US>

Cross-references:
CAS: 117-89-5
PubChem: 96025319
ChEBI: 45951
PDB-CCD: TFP[PDBj]
LigandBox: D08636
NIKKAJI: J5.293K
